AFB1: mutagenic Mode-of-Action leading to hepatocellular carcinoma (HCC)
Organism: Homo sapiens. WikiPathways WP5658.
Classified as: liver disease pathway; hepatocellular carcinoma; hepatocyte

Molecular Adverse Outcome Pathway for AOP 46, "AFB1: Mutagenic Mode-of-Action leading to Hepatocellular Carcinoma (HCC)". Key Event nodes and the relationships between them are from AOP-Wiki RDF 97191db (2026-08-01); the green pathway nodes are the molecular pathways mapped to each Key Event and approved in the molAOP Builder (snapshot 2026-08-13).

Steps of the pathway (the order is not curated; it follows the arrows of the diagram):
1. KE409: Metabolism of AFB1, Production of Reactive Electrophiles leads to KE373: Formation, Pro-mutagenic DNA Adducts
2. KE373: Formation, Pro-mutagenic DNA Adducts -- [Nucleotide excision repair]
3. KE373: Formation, Pro-mutagenic DNA Adducts leads to KE493: Increased, Insufficient repair or mis- repair of pro-mutagenic DNA adducts
4. KE373: Formation, Pro-mutagenic DNA Adducts leads to KE491: Clonal Expansion/Cell Proliferation, to form Altered Hepatic Foci (AHF)
5. KE373: Formation, Pro-mutagenic DNA Adducts leads to KE378: Tumorigenesis, Hepatocellular carcinoma
6. KE493: Increased, Insufficient repair or mis- repair of pro-mutagenic DNA adducts -- [Base excision repair]
7. KE493: Increased, Insufficient repair or mis- repair of pro-mutagenic DNA adducts -- [Nucleotide excision repair]
8. KE493: Increased, Insufficient repair or mis- repair of pro-mutagenic DNA adducts -- [Genes and complexes involved in the DNA repair pathways]
9. KE493: Increased, Insufficient repair or mis- repair of pro-mutagenic DNA adducts leads to KE376: Increased, Induced Mutations in Critical Genes
10. KE376: Increased, Induced Mutations in Critical Genes -- [Genes and complexes involved in the DNA repair pathways]
11. KE376: Increased, Induced Mutations in Critical Genes leads to KE491: Clonal Expansion/Cell Proliferation, to form Altered Hepatic Foci (AHF)
12. KE376: Increased, Induced Mutations in Critical Genes leads to KE378: Tumorigenesis, Hepatocellular carcinoma
13. KE491: Clonal Expansion/Cell Proliferation, to form Altered Hepatic Foci (AHF) -- [Hepatocyte growth factor receptor signaling]
14. KE491: Clonal Expansion/Cell Proliferation, to form Altered Hepatic Foci (AHF) -- [Hallmark of cancer: sustaining proliferative signaling]
15. KE491: Clonal Expansion/Cell Proliferation, to form Altered Hepatic Foci (AHF) leads to KE378: Tumorigenesis, Hepatocellular carcinoma
16. KE378: Tumorigenesis, Hepatocellular carcinoma -- [Hepatitis C and hepatocellular carcinoma]
17. KE378: Tumorigenesis, Hepatocellular carcinoma -- [ncRNAs in Wnt signaling in hepatocellular carcinoma]
18. KE378: Tumorigenesis, Hepatocellular carcinoma -- [ncRNAs involved in STAT3 signaling in hepatocellular carcinoma]

Linked pathways: Genes and complexes involved in the DNA repair pathways; ncRNAs in Wnt signaling in hepatocellular carcinoma; Base excision repair; Hepatitis C and hepatocellular carcinoma; ncRNAs involved in STAT3 signaling in hepatocellular carcinoma; Hallmark of cancer: sustaining proliferative signaling; Nucleotide excision repair; Hepatocyte growth factor receptor signaling
Notes on components:
- [Genes and complexes involved in the DNA repair pathways]: molAOP Builder mapping: high confidence, responsive connection; assessment relationship=responsive, basis=likely, specificity=includes, coverage=keysteps; approved 2026-07-29T16:51:24.933660
- [ncRNAs in Wnt signaling in hepatocellular carcinoma]: molAOP Builder mapping: medium confidence, causative connection; assessment relationship=causative, basis=known, specificity=includes, coverage=minor; approved 2026-07-29T16:51:24.932998
- [Genes and complexes involved in the DNA repair pathways]: molAOP Builder mapping: medium confidence, responsive connection; assessment relationship=responsive, basis=likely, specificity=includes, coverage=minor; approved 2026-07-29T16:51:24.933367
- [Base excision repair]: molAOP Builder mapping: high confidence, responsive connection; assessment relationship=responsive, basis=possible, specificity=specific, coverage=keysteps; approved 2026-07-29T16:51:24.933518
- [Hepatitis C and hepatocellular carcinoma]: molAOP Builder mapping: medium confidence, undefined connection; assessment relationship=unclear, basis=likely, specificity=includes, coverage=minor; approved 2026-07-28T13:10:21.631614
- [ncRNAs involved in STAT3 signaling in hepatocellular carcinoma]: molAOP Builder mapping: medium confidence, other connection; assessment relationship=bidirectional, basis=known, specificity=includes, coverage=minor; approved 2026-07-29T16:51:24.932924
- [Hallmark of cancer: sustaining proliferative signaling]: molAOP Builder mapping: medium confidence, undefined connection; assessment relationship=unclear, basis=likely, specificity=includes, coverage=keysteps; approved 2026-07-29T16:51:24.933289
- [Nucleotide excision repair]: molAOP Builder mapping: high confidence, responsive connection; assessment relationship=responsive, basis=known, specificity=specific, coverage=keysteps; approved 2026-07-29T16:51:24.933589
- [Hepatocyte growth factor receptor signaling]: molAOP Builder mapping: medium confidence, undefined connection; assessment relationship=unclear, basis=possible, specificity=includes, coverage=minor; approved 2026-07-29T16:51:24.933071
- [Nucleotide excision repair]: molAOP Builder mapping: medium confidence, responsive connection; assessment relationship=responsive, basis=likely, specificity=includes, coverage=minor; approved 2026-07-29T16:51:24.933738
References:
- Martens M et al. (2022) Providing Adverse Outcome Pathways from the AOP-Wiki in a Semantic Web Format to Increase Usability and Accessibility of the Content Appl In Vitro Toxicol. PMID 35388368
- Martens M et al. (2018) Introducing WikiPathways as a Data-Source to Support Adverse Outcome Pathways for Regulatory Risk Assessment of Chemicals and Nanomaterials Front Genet. PMID 30622555